MNXR187305: reaction in the MetaNetX namespace

Reaction: 1-hexadecanoyl-2-(9Z,12Z-octadecadienoyl)-sn-glycero-3-phosphocholine (MNXM1107143) + 2 FERROCYTOCHROME-B5 (MNXM726613) + O2 (MNXM735438) = 1-hexadecanoyl-2-(9Z,12Z,15Z-octadecatrienoyl)-sn-glycero-3-phosphocholine (MNXM13870) + 2 FERRICYTOCHROME-B5 (MNXM726595) + 2 H2O (WATER)
Not balanced or not checked.
Compounds:
- 1-hexadecanoyl-2-(9Z,12Z-octadecadienoyl)-sn-glycero-3-phosphocholine (MNXM1107143; chebi:73002), C42H80NO8P, charge 0, SMILES CCCCC/C=C\C/C=C\CCCCCCCC(=O)O[C@H](COC(=O)CCCCCCCCCCCCCCC)COP(=O)([O-])OCC[N+](C)(C)C
- FERROCYTOCHROME-B5 (MNXM726613; seedM:cpd27031), C34H30FeN4O4*, charge -2, SMILES [*][Fe-2]123N4C5=CC6=C(C=C)C(C)=C(C=C7C(C)=C(CCC(=O)[O-])C(=[N+]71)[CH+]C1=C(CCC(=O)[O-])C(C)=C(C=C4C(C=C)=C5C)N12)N63
- O2 (MNXM735438; chebi:15379), O2, charge 0, SMILES O=O
- 1-hexadecanoyl-2-(9Z,12Z,15Z-octadecatrienoyl)-sn-glycero-3-phosphocholine (MNXM13870; chebi:84789), C42H78NO8P, charge 0, SMILES CC/C=C\C/C=C\C/C=C\CCCCCCCC(=O)O[C@H](COC(=O)CCCCCCCCCCCCCCC)COP(=O)([O-])OCC[N+](C)(C)C
- FERRICYTOCHROME-B5 (MNXM726595; seedM:cpd27029), C34H30FeN4O4*, charge -1, SMILES [*][Fe-]123N4C5=CC6=C(C=C)C(C)=C(C=C7C(C)=C(CCC(=O)[O-])C(=[N+]71)[CH+]C1=C(CCC(=O)[O-])C(C)=C(C=C4C(C=C)=C5C)N12)N63
- H2O (WATER; mnx:WATER), H2O, charge 0, SMILES [H]O[H]

The same reaction in each source database:
- ModelSEED rxn47168: O2 + 2 H+ + 1-16:0-2-18:2-phosphatidylcholine + 2 FERROCYTOCHROME-B5 = 2 H2O + 1-16:0-2-18:3-phosphatidylcholine + 2 FERRICYTOCHROME-B5
